# HSD17B3
Organism: Homo sapiens

Complexes listed under this subunit:
1. Testosterone_byHSD17B3: HSD17B3 [CellChatDB, CellPhoneDB]